tris(4-chlorophenyl)methanol
Homo sapiens, Comparative Toxicogenomics Database, MeSH C104274

Interactions in context:
- tris(4-chlorophenyl)methanol binds to and results in decreased activity of AR protein (PMID 12368053)
- tris(4-chlorophenyl)methanol inhibits the reaction [Dihydrotestosterone results in increased activity of AR protein] (PMID 12368053)
